Pathway figure: Energy conservation under extreme energy limitation: the role of cytochromes and quinones in acetogenic bacteria
Paper: Energy conservation under extreme energy limitation: the role of cytochromes and quinones in acetogenic bacteria. Florian P. Rosenbaum, et al. Extremophiles. 2021;25(5-6):413-424. PMC8578096, F1

Caption: The Wood–Ljungdahl pathway of acetyl-CoA formation from CO2 in acetogenic bacteria (A, left) and methanogenic archaea (A, right). In the anabolic route, acetyl-CoA is further converted to pyruvate and from there into the different biosynthetic routes. In the catabolic routes, acetate and methane are the end products (modified after Ljungdahl ; Welte and Deppenmeier ). B The carbon and electron flow in methanogenesis coupled to ATP synthesis by a chemiosmotic mechanism in cytochrome-containing Methanosarcina species (modified after Welte and Deppenmeier ). The ion specificity of the ion-translocating enzymes is shown, but the stoichiometry is not indicated since it is unknown. [H], reducing equivalent, one electron; cyt, cytochrome; MP, methanophenazine; F420, coenzyme F420; F420H2, reduced coenzyme F420; Frh, coenzyme F420 reducing hydrogenase; Mtr, methyl-THSP:CoM methyltransferase
